MNXR200023: reaction in the MetaNetX namespace

Reaction: prostaglandin D2 (MNXM1105793) = 2,3-dinor-11-epi-prostaglandin F2alpha (MNXM1559516)
Not balanced or not checked.

The same reaction in each source database:
- MetaCyc RXN-23400: prostaglandin D2 => 2,3-dinor-11-epi-prostaglandin F2alpha
